Text mining of the figure suggests these Homo sapiens genes: PTEN, MTOR, PALB2, BRCA2, BRCA1, F3, EGFR, DUSP4, AR

Caption: Scheme of potential molecular targets and therapeutic agents including FDA-approved and upcoming targeted therapies in TNBC. Extracellular stimuli, such as growth factors, initiate PI3K/AKT and RAS/MAPK signaling pathways to activate transcription of target genes involved in proliferation, survival, and tumorigenesis. There are potential targeted therapeutics that inhibit these pathways, including AKT inhibitors or MEK inhibitors. In the case of TNBC tumors harboring BRCA1/2 mutations, PARP replaces them, allowing DNA damage to repair and tumor cells to survive. Thus, PARP inhibitors are commonly prescribed for BRCA1/2 mutated TNBC patients. Carboplatin, a platinum salt, induces DNA crosslink strand breaks and causes the apoptosis of tumor cells with a dysfunctional repair pathway. Androgen receptor (AR) is activated by binding of androgen, triggering dimerization and translocation of androgen-AR complex to stimulate cell growth and metabolism in TNBC. AR inhibitors compete with androgens to bind AR and block the AR signaling pathway. Cytotoxic T-lymphocytes recognize the neo-antigen of tumor cells binding to major histocompatibility complex (MHC)-I and kill the tumor cells. To avoid anti-cancer immunity of cytotoxic T-lymphocytes, TNBC tumor cells exhibit anti-programmed death ligand 1 (PD-L1), which binds to PD-1 of the T-lymphocyte. Immunotherapeutic antibodies have been introduced to suppress immune evasion in TNBC tumors. Recently, antibody-drug conjugates (ADC) have been approved by the FDA for clinical use in TNBC. Blue arrow: signaling transduction, red arrow: action of blockers and inhibitors, yellow star: mutations, yellow circle: phosphorylation, orange circle: neo-antigen peptide, *: U.S. Food and Drug Administration (FDA)-approved drugs.
Paper: Molecular Targets and Promising Therapeutics of Triple-Negative Breast Cancer. Won-Ji Ryu, et al. Pharmaceuticals (Basel). 2021 Oct;14(10):1008. PMC8540846, F1
Pathway figure: Molecular Targets and Promising Therapeutics of Triple-Negative Breast Cancer
